Host targeted drugs with potential use for Coronavirus disease-19 and their proposed mechanism of action
Coronavirus Disease-19: An Interim Evidence Synthesis of the World Association for Infectious Diseases and Immunological Disorders (Waidid). Bahaa Abu-Raya, et al. Front Med (Lausanne). 2020;7:572485. PMC7662576, F4

Host targeted drugs with potential use for Coronavirus disease-19 and their proposed mechanism of action. (A) Anakinra, is a human Interleukin 1 receptor antagonist, and tocilizumab is a monoclonal antibody that binds to IL-6 receptors (, ); (B) Azithromycin inhibits phosphorylation of S6RP in the mTOR pathway in T cells, which leads to reduced cell growth, protein synthesis, and increased apoptosis and autophagy of T cells (); (C) Immunomodulating effects of chloroquine and hydroxychloroquine, which inhibits the production of IL-1, IL-1β, IL-6, and TNFα (, , ); (D) Baricitinib inhibits the activation of different interleukins and growth factors through inhibiting the JAK1 and JAK2 on the cytokine receptor (–). The figure was created with Biorender.com.

Possible Homo sapiens genes, matched automatically to the figure's text: CD4, CD14, MTOR, JAK1, JAK2
